Mental stress to agitation
Adverse outcome pathway 222, AOP-Wiki

Events in order:
1. Molecular initiating event: Increased, glucocorticoid receptor activity [molecular level]
2. Key event: Brain-derived neurotrophic factor (BDNF) gene expression, reduced [molecular level]
3. Key event: Decreased, serotonin transporter activity [molecular level]
4. Key event: Decreased, neuroplasticity [molecular level]
5. Key event: Increased, extracellular serotonin [molecular level]
6. Key event: Decreased, intracellular serotonin [molecular level]
7. Key event: Decreased, packaged serotonin [molecular level]
8. Key event: Decreased, synaptic release [molecular level]
9. Key event: Decreased, extracellular serotonin [molecular level]
10. Key event: Inactivated, 5-HTR (serotonin receptors) [molecular level]
11. Key event: Reduced levels of BDNF [molecular level]
12. Adverse outcome: Increased, agitation [molecular level]

Causal links:
- Increased, glucocorticoid receptor activity -> Reduced levels of BDNF (adjacent)
- Brain-derived neurotrophic factor (BDNF) gene expression, reduced -> Decreased, neuroplasticity (adjacent)
- Decreased, serotonin transporter activity -> Increased, extracellular serotonin (adjacent)
- Decreased, serotonin transporter activity -> Decreased, intracellular serotonin (adjacent)
- Decreased, neuroplasticity -> Increased, agitation (adjacent)
- Decreased, intracellular serotonin -> Decreased, packaged serotonin (adjacent)
- Decreased, packaged serotonin -> Decreased, synaptic release (adjacent)
- Decreased, synaptic release -> Decreased, extracellular serotonin (adjacent)
- Decreased, extracellular serotonin -> Inactivated, 5-HTR (serotonin receptors) (adjacent)
- Inactivated, 5-HTR (serotonin receptors) -> Reduced levels of BDNF (adjacent)

Prototypical stressors: Increase cortisone levels (induced by stress)